Schematic representation of the GABA metabolic pathway in Arabidopsis thaliana
The Arabidopsis pop2-1 mutant reveals the involvement of GABA transaminase in salt stress tolerance. Hugues Renault, et al. BMC Plant Biol. 2010;10:20-20. PMC2825238, F1

Schematic representation of the GABA metabolic pathway in Arabidopsis thaliana. GAD, glutamate decarboxylase; GABA-T, GABA transaminase; SSA, succinic semialdehyde; SSADH, succinic semialdehyde dehydrogenase. For each enzyme, the corresponding genes loci are shown.

Candidate Homo sapiens genes, from OCR of the figure and alias matching: GAD1, ABAT, CNOT8, CALR, ALDH5A1, GAD2
